Possible Mus musculus genes, matched automatically to the figure's text: oh, Tkt, Tal

Caption: Proposed caffeic acid (CA) biosynthetic pathway. Native tyrosine biosynthetic pathway in E. coli and the artificial dual pathway mediated by 4HPA3H and TAL for CA biosynthesis from tyrosine. PPS: phosphoenolpyruvate synthase; TKT: transketolase; CM-PDH: chorismate mutase-prephenate dehydrogenase; DAHPS: 3-deoxy-D-arabino-heptulosonate-7-phosphate synthase; 4HPA3H: 4-hydroxyphenylacetate 3-hydroxylase; TAL: tyrosine ammonia lyase; E4P: D-erythrose-4-phosphate; PEP: phosphoenolpyruvate; HPP: 4-hydroxyphenylpyruvate [].
Paper: Voltamperometric Sensors and Biosensors Based on Carbon Nanomaterials Used for Detecting Caffeic Acid—A Review. Alexandra Virginia Bounegru, et al. Int J Mol Sci. 2020 Dec;21(23):9275. PMC7730703, Figure 2
Pathway figure: Proposed caffeic acid (CA) biosynthetic pathway
